Coq2 (MGI:MGI:1919133)
Organism: Mus musculus
Type: Gene Ontology causal activity model

Annotated activities:
- Coq2 acts causally upstream of or within ubiquinone biosynthetic process [sequence orthology: GO_REF:0000008]
- Coq2 has prenyltransferase activity [sequence orthology: GO_REF:0000008]
Other statements:
- Coq2 (located in mitochondrion) [high throughput direct assay: PMID 18614015]